A KEGG ortholog group

Diseases:
Diffuse large B-cell lymphoma, not otherwise specified (H02434)

Functional classification:
KEGG Orthology (KO) > Brite Hierarchies > Protein families: genetic information processing > Transcription factors
Transcription factors > Eukaryotic type > Zinc finger > Cys2His2 PRDM

Name of this ortholog: PR domain zinc finger protein 1
KEGG ortholog K24501
Symbol: PRDM1
EC: 2.1.1.-

Genes in model organisms:
Homo sapiens (human): PRDM1
Mus musculus (house mouse): Prdm1
Drosophila melanogaster (fruit fly): Blimp-1
Caenorhabditis elegans (nematode): blmp-1
Rattus norvegicus (rat): Prdm1
Danio rerio (zebrafish): prdm1c, prdm1b, prdm1a

References:
Gyory I et al. Identification of a functionally impaired positive regulatory domain I binding factor 1 transcription repressor in myeloma cell lines. J Immunol 170:3125-33 (2003) doi:10.4049/jimmunol.170.6.3125
